hanpo-GEM: Biosynthesis of antibiotics (part 2 of 2)
Organism: Ogataea polymorpha
270 reactions and 215 genes.

- H+ + N-acetyl-L-gamma-glutamyl phosphate + NADPH => 2-acetamido-5-oxopentanoate + NADP(+) + phosphate in the mitochondrion. N-acetyl-g-glutamyl-phosphate reductase (EC 1.2.1.38, 2.7.2.8), encoded by Hanpo2_16445. KEGG R03443.
- acetaldehyde + H2O + NADP(+) => acetate + 2 H+ + NADPH in the mitochondrion. aldehyde dehydrogenase (acetylaldehyde, NADP) (EC 1.2.1.5), encoded by Hanpo2_16609 or Hanpo2_16656 or Hanpo2_16764 or Hanpo2_50694 or Hanpo2_92047 or Hanpo2_92307 or Hanpo2_94101. PMID 15256563. KEGG R00711.
- acetate + ATP + CoA => acetyl-CoA + AMP + diphosphate in the mitochondrion. acetyl-CoA synthetase (EC 6.2.1.1), encoded by Hanpo2_15301 or Hanpo2_15387. KEGG R00235.
- 2 acetyl-CoA <=> acetoacetyl-CoA + CoA in the mitochondrion. acetyl-CoA C-acetyltransferase (EC 2.3.1.9), encoded by Hanpo2_16634.
- acetoacetyl-CoA + acetyl-CoA + H2O => 3-hydroxy-3-methylglutaryl-CoA + CoA + H+ in the mitochondrion. hydroxymethylglutaryl CoA synthase (EC 2.3.3.10), encoded by Hanpo2_16399. KEGG R01978.
- acetyl-CoA + H2O + oxaloacetate => citrate + CoA + H+ in the mitochondrion. citrate synthase (EC 2.3.3.1), encoded by Hanpo2_16058. PMID 9140965.
- citrate <=> cis-aconitate + H2O in the mitochondrion. citrate to cis-aconitate(3-) (EC 4.2.1.3), encoded by Hanpo2_17490 or Hanpo2_86856. PMID 21623372. KEGG R01325.
- cis-aconitate + H2O <=> isocitrate in the mitochondrion. cis-aconitate(3-) to isocitrate (EC 4.2.1.3), encoded by Hanpo2_17490 or Hanpo2_86856. PMID 21623372. KEGG R01900.
- isocitrate + NAD => 2-oxoglutarate + CO2 + NADH in the mitochondrion. isocitrate dehydrogenase (NAD+) (EC 1.1.1.41), encoded by (Hanpo2_48849 or Hanpo2_92893) and (Hanpo2_48849 or Hanpo2_92893 or Hanpo2_95351). PMID 1644826. KEGG R00709.
- 2-oxoglutarate + H+ + lipoamide => CO2 + S(8)-succinyldihydrolipoamide in the mitochondrion. oxoglutarate dehydrogenase (lipoamide) (EC 1.2.4.2, 1.8.1.4, 2.3.1.61), encoded by Hanpo2_17478 and Hanpo2_91309 and Hanpo2_17421. PMID 10224250.
- CoA + S(8)-succinyldihydrolipoamide => dihydrolipoamide + succinyl-CoA in the mitochondrion. oxoglutarate dehydrogenase (dihydrolipoamide S-succinyltransferase) (EC 1.2.4.2, 1.8.1.4, 2.3.1.61), encoded by Hanpo2_17478 and Hanpo2_91309 and Hanpo2_17421. PMID 2178788.
- dihydrolipoamide + NAD => H+ + lipoamide + NADH in the mitochondrion. glycine-cleavage complex (lipoamide) (EC 1.2.4.2, 1.4.4.2, 1.8.1.4, 2.1.2.10, 2.3.1.61), encoded by (OLD_sce_YAL044C and Hanpo2_15592 and Hanpo2_91309 and Hanpo2_15589) or (Hanpo2_17478 and Hanpo2_91309 and Hanpo2_17421). KEGG R01698.
- H+ + L-glycine + lipoamide => CO2 + S(8)-aminomethyldihydrolipoamide in the mitochondrion. glycine-cleavage complex (lipoamide) (EC 1.4.4.2, 1.8.1.4, 2.1.2.10), encoded by OLD_sce_YAL044C and Hanpo2_15592 and Hanpo2_91309 and Hanpo2_15589.
- S(8)-aminomethyldihydrolipoamide + THF => 5,10-methylenetetrahydrofolate + ammonium + dihydrolipoamide in the mitochondrion. glycine-cleavage system (lipoamide) (EC 1.4.4.2, 1.8.1.4, 2.1.2.10), encoded by OLD_sce_YAL044C and Hanpo2_15592 and Hanpo2_91309 and Hanpo2_15589.
- L-serine + THF <=> 5,10-methylenetetrahydrofolate + H2O + L-glycine in the mitochondrion. glycine hydroxymethyltransferase (EC 2.1.2.1), encoded by Hanpo2_16103 or Hanpo2_24994. PMID 22672422, 8852837. KEGG R00945.
- L-glycine + NAD + THF => 5,10-methylenetetrahydrofolate + ammonium + CO2 + NADH in the mitochondrion. glycine cleavage system (EC 1.4.4.2, 1.8.1.4, 2.1.2.10), encoded by OLD_sce_YAL044C and Hanpo2_15592 and Hanpo2_91309 and Hanpo2_15589.
- H+ + L-glycine + lipoylprotein => CO2 + S(8)-aminomethyldihydrolipoylprotein in the mitochondrion. glycine-cleavage complex (lipoylprotein) (EC 1.4.4.2, 1.8.1.4, 2.1.2.10), encoded by OLD_sce_YAL044C and Hanpo2_15592 and Hanpo2_91309 and Hanpo2_15589. KEGG R03425.
- S(8)-aminomethyldihydrolipoylprotein + THF => 5,10-methylenetetrahydrofolate + ammonium + dihydrolipoylprotein in the mitochondrion. glycine-cleavage complex (lipoylprotein) (EC 1.4.4.2, 1.8.1.4, 2.1.2.10), encoded by OLD_sce_YAL044C and Hanpo2_15592 and Hanpo2_91309 and Hanpo2_15589.
- dihydrolipoylprotein + NAD => H+ + lipoylprotein + NADH in the mitochondrion. glycine-cleavage complex (lipoylprotein) (EC 1.4.4.2, 1.8.1.4, 2.1.2.10), encoded by OLD_sce_YAL044C and Hanpo2_15592 and Hanpo2_91309 and Hanpo2_15589. KEGG R03815.
- ADP + phosphate + succinyl-CoA => ATP + CoA + succinate in the mitochondrion. succinate-CoA ligase (ADP-forming) (EC 6.2.1.5), encoded by Hanpo2_17475 and Hanpo2_52668. PMID 9874242. KEGG R00405.
- succinate + ubiquinone-6 <=> fumarate + ubiquinol-6 in the mitochondrion. succinate dehydrogenase (ubiquinone-6) (EC 1.3.5.1), encoded by (Hanpo2_102895 and Hanpo2_15471 and Hanpo2_15785 and Hanpo2_99253) or (Hanpo2_102895 and Hanpo2_15785 and Hanpo2_15471 and Hanpo2_99253) or (OLD_sce_YLR164W and Hanpo2_15471 and Hanpo2_15785 and Hanpo2_99253). PMID 9929002.
- fumarate + H2O <=> (S)-malate in the mitochondrion. fumarase (EC 4.2.1.2), encoded by Hanpo2_16971. PMID 9627400. KEGG R01082.
- (S)-malate + NAD <=> H+ + NADH + oxaloacetate in the mitochondrion. malate dehydrogenase (EC 1.1.1.37), encoded by Hanpo2_16957 or Hanpo2_83598. PMID 9175438. KEGG R00342.
- H2O + oxaloacetate + propionyl-CoA => 2-methylcitrate + CoA + H+ in the mitochondrion. 2-methylcitrate synthase (EC 2.3.3.1), encoded by Hanpo2_16058. PMID 16332871. KEGG R00931.
- 2-oxoglutarate + L-valine <=> 3-methyl-2-oxobutanoate + L-glutamate in the mitochondrion. valine transaminase, mitochondiral (EC 2.6.1.42), encoded by Hanpo2_15169. PMID 9748245. KEGG R01214.
- L-glutamate + N(2)-acetyl-L-ornithine => N-acetyl-L-glutamate + ornithine in the mitochondrion. ornithine transacetylase (EC 2.3.1.1, 2.3.1.35), encoded by Hanpo2_93702.
- 2-oxoglutarate + acetyl-CoA + H2O => CoA + H+ + homocitrate in the mitochondrion. homocitrate synthase (EC 2.3.3.14), encoded by Hanpo2_17183 or Hanpo2_84565.
- homocitrate <=> but-1-ene-1,2,4-tricarboxylic acid + H2O in the mitochondrion. 2-methylcitrate dehydratase (EC 4.2.1.36), encoded by Hanpo2_91171. PMID 5908136. KEGG R03444.
- but-1-ene-1,2,4-tricarboxylic acid + H2O <=> homoisocitrate in the mitochondrion. homoacontinate hydratase (EC 4.2.1.36), encoded by Hanpo2_17490 or Hanpo2_86856 or Hanpo2_91171. PMID 2507177. KEGG R04371.
- homoisocitrate + NAD => 2-oxoadipic acid + CO2 + H+ + NADH in the mitochondrion. homoisocitrate dehydrogenase (EC 1.1.1.87), encoded by Hanpo2_17429 or Hanpo2_92893 or Hanpo2_95351. PMID 10714900.
- isocitrate + NADP(+) => 2-oxoglutarate + CO2 + NADPH in the mitochondrion. isocitrate dehydrogenase (EC 1.1.1.42), encoded by Hanpo2_16487 or Hanpo2_75230. PMID 1989987, 8099357. KEGG R00267.
- H2O + indol-3-ylacetaldehyde + NADP(+) => 2 H+ + indole-3-acetate + NADPH in the mitochondrion. aldehyde dehydrogenase (indole-3-acetaldehyde, NADP) (EC 1.2.1.5), encoded by Hanpo2_16609 or Hanpo2_16656 or Hanpo2_16764 or Hanpo2_50694 or Hanpo2_92047 or Hanpo2_92307 or Hanpo2_94101. PMID 9675847.
- adenosine 3',5'-bismonophosphate + H2O => AMP + phosphate in the cytoplasm. 3',5'-bisphosphate nucleotidase (EC 3.1.3.7), encoded by Hanpo2_92522. PMID 7809627. KEGG R00188.
- H+ + 2 pyruvate => 2-acetyllactic acid + CO2 in the mitochondrion. acetolactate synthase (EC 2.2.1.6), encoded by (Hanpo2_15610 and Hanpo2_15448) or Hanpo2_15448. PMID 8972574. KEGG R00006.
- 2-acetyllactic acid + H+ + NADPH => (R)-2,3-dihydroxy-3-methylbutanoate + NADP(+) in the mitochondrion. acetohydroxy acid isomeroreductase (EC 1.1.1.86), encoded by Hanpo2_44799. PMID 8972574.
- (R)-2,3-dihydroxy-3-methylbutanoate => 3-methyl-2-oxobutanoate + H2O in the mitochondrion. dihydroxy-acid dehydratase (2,3-dihydroxy-3-methylbutanoate) (EC 4.2.1.9), encoded by Hanpo2_103051. PMID 14576278. KEGG R04441.
- 3-oxooctadecanoyl-CoA + CoA => acetyl-CoA + palmitoyl-CoA in the peroxisome. acetyl-CoA C-acyltransferase (palmitoyl-CoA) (EC 2.3.1.16), encoded by Hanpo2_16634 or Hanpo2_93183.
- acetyl-CoA + H2O + oxaloacetate => citrate + CoA + H+ in the peroxisome. citrate synthase, peroxisomal (EC 2.3.3.16), encoded by Hanpo2_16058. PMID 10587442.
- 3-oxohexacosanoyl-CoA + CoA => acetyl-CoA + tetracosanoyl-CoA in the peroxisome. acetyl-CoA C-acyltransferase (tetracosanoyl-CoA) (EC 2.3.1.16), encoded by Hanpo2_16634 or Hanpo2_93183.
- 3-oxopalmitoyl-CoA + CoA => acetyl-CoA + myristoyl-CoA in the peroxisome. acetyl-CoA C-acyltransferase (myristoyl-CoA) (EC 2.3.1.16), encoded by Hanpo2_16634 or Hanpo2_93183. KEGG R03991.
- 3-oxotetradecanoyl-CoA + CoA => acetyl-CoA + lauroyl-CoA in the peroxisome. acetyl-CoA C-acyltransferase (lauroyl-CoA) (EC 2.3.1.16), encoded by Hanpo2_16634 or Hanpo2_93183. KEGG R03858.
- 3-oxodecanoyl-CoA + CoA => acetyl-CoA + octanoyl-CoA in the peroxisome. acetyl-CoA C-acyltransferase (octanoyl-CoA) (EC 2.3.1.16), encoded by Hanpo2_16634 or Hanpo2_93183. KEGG R03778.
- 3-oxolauroyl-CoA + CoA => acetyl-CoA + decanoyl-CoA in the peroxisome. acetyl-CoA C-acyltransferase (decanoyl-CoA) (EC 2.3.1.16), encoded by Hanpo2_16634 or Hanpo2_93183. KEGG R04742.
- acetate + ATP + CoA => acetyl-CoA + AMP + diphosphate in the nucleus. acetyl-CoA synthetase nuclear (EC 6.2.1.1), encoded by Hanpo2_15301 or Hanpo2_15387. PMID 16857587. KEGG R00235.
- 2-oxoglutarate + acetyl-CoA + H2O => CoA + H+ + homocitrate in the nucleus. homocitrate synthase (EC 2.3.3.14), encoded by Hanpo2_17183 or Hanpo2_84565. KEGG R00271.
- AMP + H+ + H2O => ammonium + IMP in the cytoplasm. adenosine monophosphate deaminase (EC 3.5.4.6), encoded by Hanpo2_96086.
- AMP + ATP => 2 ADP in the cytoplasm. adenylate kinase (EC 2.7.4.3), encoded by Hanpo2_23810 or Hanpo2_6139 or Hanpo2_74692 or Hanpo2_99034. KEGG R00127.
- AMP + ATP => 2 ADP in the mitochondrion. adenylate kinase (EC 2.7.4.10), encoded by Hanpo2_23810 or Hanpo2_6139 or Hanpo2_74692. KEGG R00127.
- AMP + GTP <=> ADP + GDP in the mitochondrion. adenylate kinase (GTP) (EC 2.7.4.10), encoded by Hanpo2_23810 or Hanpo2_6139 or Hanpo2_74692.
- adenylo-succinate <=> AMP + fumarate in the cytoplasm. adenylosuccinate lyase (EC 4.3.2.2), encoded by Hanpo2_16362. KEGG R01083.
- (N(omega)-L-arginino)succinic acid <=> fumarate + L-arginine in the cytoplasm. argininosuccinate lyase (EC 4.3.2.1), encoded by Hanpo2_83337. KEGG R01086.
- fumarate + H2O <=> (S)-malate in the cytoplasm. fumarase, cytoplasmic (EC 4.2.1.2), encoded by Hanpo2_16971. PMID 11585823, 20231875. KEGG R01082.
- H2O + L-arginine => ornithine + urea in the cytoplasm. arginase (EC 3.5.3.1), encoded by Hanpo2_16799.
- carbamoyl phosphate + ornithine => H+ + L-citrulline + phosphate in the cytoplasm. ornithine carbamoyltransferase (EC 2.1.3.3), encoded by Hanpo2_17255.
- ATP + L-aspartate + L-citrulline <=> (N(omega)-L-arginino)succinic acid + AMP + diphosphate + H+ in the cytoplasm. argininosuccinate synthase (EC 6.3.4.5), encoded by Hanpo2_16610. PMID 35347. KEGG R01954.
- H+ + ornithine => CO2 + putrescine in the cytoplasm. ornithine decarboxylase (EC 4.1.1.17), encoded by Hanpo2_15772.
- acetaldehyde + H+ + NADH => ethanol + NAD in the mitochondrion. mitochondrial alcohol dehydrogenase (EC 1.1.1.1), encoded by Hanpo2_15412 or Hanpo2_82460 or OLD_rhto_RHTO_04708. PMID 12499363. KEGG R00754.
- 2-methylbutanal + H+ + NADH => 2-methylbutanol + NAD in the mitochondrion. aldehyde dehydrogenase (2-methylbutanol, NAD) (EC 1.1.1.1), encoded by Hanpo2_15412 or Hanpo2_82460 or OLD_rhto_RHTO_04708. PMID 12499363.
- H+ + NADH + phenylacetaldehyde => 2-phenylethanol + NAD in the cytoplasm. aldehyde dehydrogenase (2-phenylethanol, NAD) (EC 1.1.1.-, 1.1.1.1, 1.1.1.284), encoded by Hanpo2_15412 or Hanpo2_82460 or Hanpo2_97210. PMID 12702265. KEGG R02611.
- H+ + NADH + phenylacetaldehyde => 2-phenylethanol + NAD in the mitochondrion. aldehyde dehydrogenase (2-phenylethanol, NAD) (EC 1.1.1.1), encoded by Hanpo2_15412 or Hanpo2_82460 or OLD_rhto_RHTO_04708. PMID 12499363. KEGG R02611.
- H+ + NADPH + phenylacetaldehyde => 2-phenylethanol + NADP(+) in the cytoplasm. aldehyde dehydrogenase (2-phenylethanol, NADP) (EC 1.1.1.2), encoded by Hanpo2_15478 or Hanpo2_15480 or Hanpo2_16382 or Hanpo2_16921 or Hanpo2_81378. PMID 11742541, 12423374.
- acetaldehyde + H2O + NAD => acetate + 2 H+ + NADH in the mitochondrion. aldehyde dehydrogenase (acetylaldehyde, NAD) (EC 1.2.1.5), encoded by Hanpo2_16764 or Hanpo2_50694 or Hanpo2_92047 or Hanpo2_92307 or Hanpo2_94101. PMID 15256563. KEGG R00710.
- H2O + indol-3-ylacetaldehyde + NAD => 2 H+ + indole-3-acetate + NADH in the mitochondrion. aldehyde dehydrogenase (indole-3-acetaldehyde, NAD) (EC 1.2.1.5), encoded by Hanpo2_16764 or Hanpo2_50694 or Hanpo2_92047 or Hanpo2_92307 or Hanpo2_94101. KEGG R02678.
- 3-methylbutanal + H+ + NADH => isoamylol + NAD in the mitochondrion. aldehyde dehydrogenase (isoamyl alcohol, NAD) (EC 1.1.1.1), encoded by Hanpo2_15412 or Hanpo2_82460 or OLD_rhto_RHTO_04708. PMID 12499363. KEGG R05685.
- H+ + isobutyraldehyde + NADH => isobutanol + NAD in the mitochondrion. aldehyde dehydrogenase (isobutyl alcohol, NAD) (EC 1.1.1.1), encoded by Hanpo2_15412 or Hanpo2_82460 or OLD_rhto_RHTO_04708. PMID 12499363.
- H+ + indol-3-ylacetaldehyde + NADH => NAD + tryptophol in the mitochondrion. aldehyde dehydrogenase (tryptophol, NAD) (EC 1.1.1.1), encoded by Hanpo2_15412 or Hanpo2_82460 or OLD_rhto_RHTO_04708. PMID 12499363. KEGG R02679.
- 4-aminobutanal + H2O + NAD => gamma-aminobutyrate + 2 H+ + NADH in the mitochondrion. Aminobutyraldehyde dehydrogenase (EC 1.2.1.5), encoded by Hanpo2_16764 or Hanpo2_50694 or Hanpo2_92047 or Hanpo2_92307 or Hanpo2_94101. KEGG R02549.
- ATP + L-aspartate => 4-phospho-L-aspartate + ADP in the cytoplasm. aspartate kinase (EC 2.7.2.4), encoded by Hanpo2_76258. PMID 9315655. KEGG R00480.
- 4-phospho-L-aspartate + H+ + NADPH => L-aspartate 4-semialdehyde + NADP(+) + phosphate in the cytoplasm. aspartate-semialdehyde dehydrogenase (EC 1.2.1.11), encoded by Hanpo2_17263. PMID 2570346. KEGG R02291.
- H+ + L-aspartate 4-semialdehyde + NADH => L-homoserine + NAD in the cytoplasm. homoserine dehydrogenase (NADH) (EC 1.1.1.3), encoded by Hanpo2_15378. PMID 8500624, 11341914. KEGG R01775.
- H+ + L-aspartate 4-semialdehyde + NADPH => L-homoserine + NADP(+) in the cytoplasm. homoserine dehydrogenase (NADP) (EC 1.1.1.3), encoded by Hanpo2_15378. PMID 8500624. KEGG R01775.
- ergosta-5,7,22,24(28)-tetraen-3beta-ol + H+ + NADPH => ergosterol + NADP(+) in the endoplasmic reticulum. C-s24 sterol reductase (EC 1.3.1.71), encoded by Hanpo2_16153. KEGG R05641.
- 4-hydroxybenzoate + nonaprenyl diphosphate <=> diphosphate + 2 H+ + nonaprenyl 4-hydroxybenzoate in the cytoplasm. CAAX farnesyltransferase (EC 2.5.1.58), encoded by Hanpo2_16675 and Hanpo2_95245. PMID 1763050. KEGG R07273.
- 2 hydrogen peroxide => 2 H2O + oxygen in the cytoplasm. catalase (EC 1.11.1.6), encoded by Hanpo2_95533. PMID 3536508.
- 2 hydrogen peroxide => 2 H2O + oxygen in the peroxisome. catalase (EC 1.11.1.6), encoded by Hanpo2_95533. PMID 9931255.
- citrate <=> cis-aconitate + H2O in the cytoplasm. citrate to cis-aconitate(3-), cytoplasmic (EC 4.2.1.3), encoded by Hanpo2_17490 or Hanpo2_86856. PMID 15975908. KEGG R01325.
- cis-aconitate + H2O <=> isocitrate in the cytoplasm. cis-aconitate(3-) to isocitrate (EC 4.2.1.3), encoded by Hanpo2_17490 or Hanpo2_86856. PMID 15975908.
- formaldehyde + glutathione + NAD => H+ + NADH + S-formylglutathione in the cytoplasm. formaldehyde dehydrogenase (EC 1.1.1.-, 1.1.1.1, 1.1.1.284), encoded by Hanpo2_97210.
- ATP + D-fructose => ADP + D-fructose 6-phosphate + H+ in the cytoplasm. hexokinase (D-fructose:ATP) (EC 2.7.1.1), encoded by Hanpo2_51058 or Hanpo2_99403. KEGG R00760.
- ATP + D-glucose => ADP + D-glucose 6-phosphate + H+ in the cytoplasm. hexokinase (D-glucose:ATP) (EC 2.7.1.1, 2.7.1.2), encoded by Hanpo2_51058 or Hanpo2_99403. PMID 6394965. KEGG R00299.
- D-glucose 6-phosphate => 1D-myo-inositol 1-phosphate in the cytoplasm. myo-inositol-1-phosphate synthase (EC 5.5.1.4), encoded by Hanpo2_51202.
- D-glucose 6-phosphate <=> D-glucose 1-phosphate in the cytoplasm. phosphoglucomutase (EC 5.4.2.2), encoded by Hanpo2_102034. PMID 18042468, 8119301. KEGG R08639.
- D-glucose 1-phosphate + H+ + UTP <=> diphosphate + UDP-D-glucose in the cytoplasm. UTP-glucose-1-phosphate uridylyltransferase (EC 2.7.7.9), encoded by Hanpo2_17354. PMID 7588797. KEGG R00289.
- ATP + D-mannose => ADP + D-mannose 6-phosphate + H+ in the cytoplasm. hexokinase (D-mannose:ATP) (EC 2.7.1.1), encoded by Hanpo2_51058 or Hanpo2_99403. KEGG R01326.
- D-mannose 1-phosphate <=> D-mannose 6-phosphate in the cytoplasm. phosphomannomutase (EC 5.4.2.8), encoded by Hanpo2_90468. KEGG R01818.
- isocitrate + NADP(+) => 2-oxoglutarate + CO2 + NADPH in the peroxisome. isocitrate dehydrogenase (NADP+), peroxisomal (EC 1.1.1.42), encoded by Hanpo2_16487 or Hanpo2_75230. PMID 9175438. KEGG R00267.
- 2-oxoglutarate + L-aspartate <=> L-glutamate + oxaloacetate in the peroxisome. aspartate transaminase (EC 2.6.1.1), encoded by Hanpo2_15884 or Hanpo2_96725. PMID 9288922. KEGG R00355.
- 3-(4-hydroxyphenyl)pyruvate + L-glutamate => 2-oxoglutarate + L-tyrosine in the peroxisome. tyrosine transaminase (EC 2.6.1.1), encoded by Hanpo2_15884 or Hanpo2_96725. KEGG R00734.
- 2-oxoglutarate + erythro-4-hydroxy-L-glutamic acid => 4-hydroxy-2-oxoglutarate + L-glutamate in the peroxisome. L-erythro-4-hydroxyglutamate:2-oxoglutarate aminotransferase (EC 2.6.1.1), encoded by Hanpo2_15884 or Hanpo2_96725.
- (S)-malate + NAD <=> H+ + NADH + oxaloacetate in the peroxisome. malate dehydrogenase, peroxisomal (EC 1.1.1.37), encoded by Hanpo2_16957 or Hanpo2_83598. PMID 9175438. KEGG R00342.
- ATP + CoA + itaconate <=> ADP + itaconyl-CoA + phosphate in the mitochondrion. itaconate-CoA ligase (ADP-forming) (EC 6.2.1.5), encoded by Hanpo2_17475 and Hanpo2_52668. PMID 9874242. KEGG R02404.
- L-allothreonine => acetaldehyde + L-glycine in the cytoplasm. L-allo-threonine aldolase (EC 4.1.2.48), encoded by Hanpo2_16983 or Hanpo2_45989. PMID 9151955. KEGG R06171.
- 1-pyrroline-3-hydroxy-5-carboxylic acid + 2 H+ + NADPH => L-proline + NADP(+) in the cytoplasm. L-hydroxyproline reductase (NADP) (EC 1.5.1.2), encoded by Hanpo2_15878. KEGG R03293.
- L-threonine => 2-oxobutanoate + ammonium in the mitochondrion. L-threonine deaminase (EC 4.3.1.19), encoded by Hanpo2_15860. PMID 3289762.
- 2-oxobutanoate + H+ + pyruvate => (S)-2-acetyl-2-hydroxybutanoate + CO2 in the mitochondrion. 2-aceto-2-hydroxybutanoate synthase (EC 2.2.1.6), encoded by (Hanpo2_15610 and Hanpo2_15448) or Hanpo2_15448. PMID 8972574. KEGG R08648.
- (S)-2-acetyl-2-hydroxybutanoate + H+ + NADPH => (2R,3R)-2,3-dihydroxy-3-methylpentanoate + NADP(+) in the mitochondrion. ketol-acid reductoisomerase (2-aceto-2-hydroxybutanoate) (EC 1.1.1.86), encoded by Hanpo2_44799. PMID 3027658.
- (2R,3R)-2,3-dihydroxy-3-methylpentanoate => (S)-3-methyl-2-oxopentanoate + H2O in the mitochondrion. dihydroxy-acid dehydratase (2,3-dihydroxy-3-methylpentanoate) (EC 4.2.1.9), encoded by Hanpo2_103051. PMID 14576278. KEGG R05070.
- (S)-2,3-epoxysqualene => lanosterol in the cytoplasm. lanosterol synthase (EC 5.4.99.7), encoded by Hanpo2_16559. KEGG R03199.
- 2 H+ + lanosterol + 3 NADPH + 3 oxygen => 4,4-dimethyl-5alpha-cholesta-8,14,24-trien-3beta-ol + formate + 4 H2O + 3 NADP(+) in the cytoplasm. cytochrome P450 lanosterol 14-alpha-demethylase (NADP) (EC 1.14.13.70, 1.6.2.4), encoded by Hanpo2_16318 and Hanpo2_16447. PMID 10622712. KEGG R05640.
- 4,4-dimethyl-5alpha-cholesta-8,14,24-trien-3beta-ol + H+ + NADPH => 14-demethyllanosterol + NADP(+) in the cytoplasm. C-14 sterol reductase (EC 1.3.1.70), encoded by Hanpo2_24996. KEGG R05639.
- 14-demethyllanosterol + 3 H+ + 3 NADPH + 3 oxygen => 4beta-methylzymosterol-4alpha-carboxylic acid + 4 H2O + 3 NADP(+) in the cytoplasm. C-4 sterol methyl oxidase (4,4-dimethylzymosterol) (EC 1.14.13.72), encoded by Hanpo2_15427 or Hanpo2_76299. KEGG R07509.
- 4beta-methylzymosterol-4alpha-carboxylic acid + NAD => 3-dehydro-4-methylzymosterol + CO2 + H+ + NADH in the cytoplasm. C-3 sterol dehydrogenase (4-methylzymosterol) (EC 1.1.1.170), encoded by Hanpo2_95311.
- 3-dehydro-4-methylzymosterol + H+ + NADPH => 4alpha-methylzymosterol + NADP(+) in the cytoplasm. C-3 sterol keto reductase (4-methylzymosterol) (EC 1.1.1.270), encoded by Hanpo2_94362. KEGG R07495.
- 4alpha-methylzymosterol + H+ + NADPH + oxygen => H2O + NADP(+) + zymosterol intermediate 1a in the cytoplasm. C-4 methyl sterol oxidase (EC 1.14.13.72), encoded by Hanpo2_15427 or Hanpo2_76299.
- H+ + NADPH + oxygen + zymosterol intermediate 1a => 2 H2O + NADP(+) + zymosterol intermediate 1b in the cytoplasm. C-4 methyl sterol oxidase (EC 1.14.13.72), encoded by Hanpo2_15427 or Hanpo2_76299.
- H+ + NADPH + oxygen + zymosterol intermediate 1b => H2O + NADP(+) + zymosterol intermediate 1c in the cytoplasm. C-4 methyl sterol oxidase (EC 1.14.13.72), encoded by Hanpo2_15427 or Hanpo2_76299. PMID 22194828.
- ATP + dADP => ADP + dATP in the cytoplasm. nucleoside diphosphate kinase (EC 2.7.4.6), encoded by Hanpo2_16755. KEGG R01137.
- ATP + dCDP => ADP + dCTP in the cytoplasm. nucleoside diphosphate kinase (EC 2.7.4.6), encoded by Hanpo2_16755. KEGG R02326.
- ATP + dGDP => ADP + dGTP in the cytoplasm. nucleoside diphosphate kinase (EC 2.7.4.6), encoded by Hanpo2_16755. KEGG R01857.
- ATP + dTDP => ADP + dTTP in the cytoplasm. nucleoside diphosphate kinase (EC 2.7.4.6), encoded by Hanpo2_16755. KEGG R02093.
- ATP + GDP => ADP + GTP in the cytoplasm. nucleoside diphosphate kinase (EC 2.7.4.6), encoded by Hanpo2_16755. KEGG R00330.
- ATP + IDP => ADP + ITP in the cytoplasm. nucleoside diphosphate kinase (EC 2.7.4.6), encoded by Hanpo2_16755. KEGG R00722.
- ATP + dIDP <=> ADP + dITP in the cytoplasm. nucleoside diphosphate kinase (EC 2.7.4.6), encoded by Hanpo2_16755. KEGG R03530.
- ATP + dUDP <=> ADP + dUTP in the cytoplasm. nucleoside diphosphate kinase (EC 2.7.4.6), encoded by Hanpo2_16755. KEGG R02331.
- ATP + UDP => ADP + UTP in the cytoplasm. nucleoside-diphosphate kinase (ATP:UDP) (EC 2.7.4.6), encoded by Hanpo2_16755. KEGG R00156.
- H+ + N-acetyl-alpha-D-glucosamine 1-phosphate + UTP <=> diphosphate + UDP-N-acetyl-alpha-D-glucosamine in the cytoplasm. UDP-N-acetylglucosamine diphosphorylase (EC 2.7.7.23), encoded by Hanpo2_6888. PMID 16408321. KEGG R00416.
- N-acetyl-D-glucosamine 6-phosphate <=> N-acetyl-alpha-D-glucosamine 1-phosphate in the cytoplasm. phosphoacetylglucosamine mutase (EC 5.4.2.3), encoded by Hanpo2_75900. PMID 8174553. KEGG R08193.
- ATP + L-aspartate + phosphoribosyl-carboxy-aminoimidazole => 5'-phosphoribosyl-4-(N-succinocarboxamide)-5-aminoimidazole + ADP + H+ + phosphate in the cytoplasm. phosphoribosyl amino imidazolesuccinocarbozamide synthetase (EC 6.3.2.6), encoded by Hanpo2_17022. KEGG R04591.
- 5'-phosphoribosyl-4-(N-succinocarboxamide)-5-aminoimidazole => AICAR + fumarate in the cytoplasm. adenylosuccinate lyase (AICAR) (EC 4.3.2.2), encoded by Hanpo2_16362. KEGG R04559.
- FAD + L-proline => 1-pyrroline-5-carboxylate + FADH2 in the mitochondrion. proline oxidase (NAD) (EC 1.5.5.2), encoded by Hanpo2_16911.
- 1-pyrroline-5-carboxylate + 2 H+ + NADPH => L-proline + NADP(+) in the cytoplasm. pyrroline-5-carboxylate reductase (EC 1.5.1.2), encoded by Hanpo2_15878.
- CoA + NAD + pyruvate => acetyl-CoA + CO2 + NADH in the mitochondrion. pyruvate dehydrogenase (EC 1.2.4.1, 1.8.1.4, 2.3.1.12), encoded by (Hanpo2_15670 and Hanpo2_16822 and Hanpo2_91309 and Hanpo2_16409 and Hanpo2_15951) or OLD_rhto_RHTO_03059. PMID 8433986. KEGG R00209.
- H+ + NADH + oxygen + squalene => (S)-2,3-epoxysqualene + H2O + NAD in the endoplasmic reticulum. squalene epoxidase (NAD) (EC 1.14.14.17), encoded by Hanpo2_17351. PMID 10622712.
- H+ + NADPH + oxygen + squalene => (S)-2,3-epoxysqualene + H2O + NADP(+) in the endoplasmic reticulum. squalene epoxidase (NADP) (EC 1.14.14.17), encoded by Hanpo2_17351. PMID 10622712. KEGG R02874.
- ATP + H+ + sulphate => 5'-adenylyl sulfate + diphosphate in the cytoplasm. sulfate adenylyltransferase (EC 2.7.7.4), encoded by Hanpo2_16498. PMID 197388. KEGG R00529.
- 5,10-methenyl-THF + H2O => 5-formyltetrahydrofolic acid + H+ in the mitochondrion. tetrahydrofolate aminomethyltransferase (EC 1.4.4.2, 1.8.1.4, 2.1.2.10), encoded by OLD_sce_YAL044C and Hanpo2_15592 and Hanpo2_91309 and Hanpo2_15589.
- L-threonine => acetaldehyde + L-glycine in the cytoplasm. threonine aldolase (EC 4.1.2.48), encoded by Hanpo2_16983 or Hanpo2_45989. PMID 9151955. KEGG R00751.
- CoA + acetoacetyl-CoA => 2 acetyl-CoA in the peroxisome. acetyl-CoA C-acyltransferase (acetyl-CoA) (EC 2.3.1.16), encoded by Hanpo2_16634 or Hanpo2_93183. PMID 12697341.
- CoA + 3-oxohexanoyl-CoA => acetyl-CoA + butanoyl-CoA in the peroxisome. acetyl-CoA C-acyltransferase (butanoyl-CoA) (EC 2.3.1.16), encoded by Hanpo2_16634 or Hanpo2_93183. PMID 12697341.
- CoA + 3-oxooctanoyl-CoA => acetyl-CoA + hexanoyl-CoA in the peroxisome. acetyl-CoA C-acyltransferase (hexanoyl-CoA) (EC 2.3.1.16), encoded by Hanpo2_16634 or Hanpo2_93183. PMID 12697341.
- CoA + 3-oxoicosanoyl-CoA => acetyl-CoA + stearoyl-CoA in the peroxisome. acetyl-CoA C-acyltransferase (stearoyl-CoA) (EC 2.3.1.16), encoded by Hanpo2_16634 or Hanpo2_93183. PMID 12697341.
- CoA + 3-oxodocosanoyl-CoA => acetyl-CoA + icosanoyl-CoA in the peroxisome. acetyl-CoA C-acyltransferase (icosanoyl-CoA) (EC 2.3.1.16), encoded by Hanpo2_16634 or Hanpo2_93183. PMID 12697341.
- CoA + 3-oxotetracosanoyl-CoA => acetyl-CoA + docosanoyl-CoA in the peroxisome. acetyl-CoA C-acyltransferase (docosanoyl-CoA) (EC 2.3.1.16), encoded by Hanpo2_16634 or Hanpo2_93183. PMID 12697341.
- CoA + 3-oxo-cis-hexadec-9-enoyl-CoA => acetyl-CoA + cis-tetradec-7-enoyl-CoA in the peroxisome. acetyl-CoA C-acyltransferase (cis-tetradec-7-enoyl-CoA) (EC 2.3.1.16), encoded by Hanpo2_16634 or Hanpo2_93183. PMID 12697341.
- CoA + 3-oxo-cis-tetradec-7-enoyl-CoA => acetyl-CoA + cis-dodec-5-enoyl-CoA in the peroxisome. acetyl-CoA C-acyltransferase (cis-dodec-5-enoyl-CoA) (EC 2.3.1.16), encoded by Hanpo2_16634 or Hanpo2_93183. PMID 12697341.
- CoA + 3-oxo-cis-dodec-5-enoyl-CoA => acetyl-CoA + cis-dec-3-enoyl-CoA in the peroxisome. acetyl-CoA C-acyltransferase (cis-dec-3-enoyl-CoA) (EC 2.3.1.16), encoded by Hanpo2_16634 or Hanpo2_93183. PMID 12697341.
- CoA + 3-oxo-cis-octadec-9-enoyl-CoA => acetyl-CoA + cis-hexadec-7-enoyl-CoA in the peroxisome. acetyl-CoA C-acyltransferase (cis-hexadec-7-enoyl-CoA) (EC 2.3.1.16), encoded by Hanpo2_16634 or Hanpo2_93183. PMID 12697341.
- CoA + 3-oxo-cis-hexadec-7-enoyl-CoA => acetyl-CoA + cis-tetradec-5-enoyl-CoA in the peroxisome. acetyl-CoA C-acyltransferase (cis-tetradec-5-enoyl-CoA) (EC 2.3.1.16), encoded by Hanpo2_16634 or Hanpo2_93183. PMID 12697341.
- CoA + 3-oxo-cis-tetradec-5-enoyl-CoA => acetyl-CoA + cis-dodec-3-enoyl-CoA in the peroxisome. acetyl-CoA C-acyltransferase (cis-dodec-3-enoyl-CoA) (EC 2.3.1.16), encoded by Hanpo2_16634 or Hanpo2_93183. PMID 12697341.